MNXR109982: alpha-1,6-mannosyl-glycoprotein 6-beta-N-acetylglucosaminyltransferase

Reaction: UDP (MNXM1102130) + G00021 (MNXM9264) = UDP-N-acetyl-D-glucosamine (MNXM736712) + G00020 (MNXM9270)
Not balanced or not checked.
Compounds:
- UDP (MNXM1102130; keggG:G10619)
- G00021 (MNXM9264; keggG:G00021)
- UDP-N-acetyl-D-glucosamine (MNXM736712; keggG:G10610)
- G00020 (MNXM9270; keggG:G00020)
EC numbers: 2.4.1.155 (alpha-1,6-mannosyl-glycoprotein 6-beta-N-acetylglucosaminyltransferase)

The same reaction in each source database:
- KEGG R05991: UDP-N-acetyl-D-glucosamine + G00020 <=> UDP + G00021
